Curated chemical-gene interactions, Comparative Toxicogenomics Database
Organism: Cricetulus griseus

The compound results in increased phosphorylation of protein:
- H2AX (PMID 24743697)

Compound: Lomustine (MeSH D008130)
